MNXR101120: Lipid A disaccaride synthase (glucosediaminyl)

Reaction: UDP + Lipid A Disaccharide (glucosediaminyl) = UDP-2,3-bis(3-hydroxytetradecanoyl)glucosediamine + 2,3-Bis(3-hydroxytetradecanoyl)-beta-D-glucosediamine 1-phosphate
Not balanced or not checked.
Compounds:
- UDP (MNXM1102128; chebi:58223), C9H11N2O12P2, charge -3, SMILES O=C1C=CN([C@@H]2O[C@H](COP(=O)([O-])OP(=O)([O-])[O-])[C@@H](O)[C@H]2O)C(=O)N1
- Lipid A Disaccharide (glucosediaminyl) (MNXM148327; biggM:lipidAdsn)
- UDP-2,3-bis(3-hydroxytetradecanoyl)glucosediamine (MNXM147617; biggM:u23gn)
- 2,3-Bis(3-hydroxytetradecanoyl)-beta-D-glucosediamine 1-phosphate (MNXM147707; biggM:lipidXn)

The same reaction in each source database:
- BiGG LPADSSN (Lipid A disaccaride synthase (glucosediaminyl)): H+ + UDP C9H11N2O12P2 + Lipid A Disaccharide (glucosediaminyl) = 2,3-Bis(3-hydroxytetradecanoyl)-beta-D-glucosediamine 1-phosphate + UDP-2,3-bis(3-hydroxytetradecanoyl)glucosediamine
